SynGO synapse annotation of Drd1
Organism: Mus musculus
Type: Gene Ontology causal activity model
Rationale: background: in glutamatergic synapses of medium spiny neurons that express the DRD1 (DR1-MSN) dopamine application within a critical period after synaptic stimulation is able to induce spine morphology changes. The effect is shown to be DRD1 dependent in two ways: 1. The authors state that the MSN neurons mainly express the DRD1 receptor 2. The effect on spine morphology is shown to be mediated by D1 and not the D2 receptor using pharmacological tools (SCH23390, a claimed selective D1 antagonist).. Experimental description: "Acute coronal slices of nucleus accumbens (280 um) were obtained from 5- to 7- week-old mice that were injected with AAV..."

Annotated activities:
1. activity of Drd1 [PMID 25258080]
   part of: modification of postsynaptic structure (occurs in glutamatergic synapse (part of striatum)) [PMID 25258080]

Gene products: Drd1